Protein lipoylation via endogenous pathway in Salmonella paratyphi B (strain ATCC BAA-1250 / SPB7)

Class: Protein modification

Sub-pathway: protein N(6)-(lipoyl)lysine from octanoyl-[acyl-carrier-protein]
Step 2 of 2: Lipoyl synthase, gene lipA (SPAB_02922), UniProt A9MV74, EC 2.8.1.8
  [[Fe-S] cluster scaffold protein carrying a second [4Fe-4S](2+) cluster] + N(6)-octanoyl-L-lysyl-[protein] + 2 oxidized [2Fe-2S]-[ferredoxin] + 2 S-adenosyl-L-methionine + 4 H(+) = [[Fe-S] cluster scaffold protein] + N(6)-[(R)-dihydrolipoyl]-L-lysyl-[protein] + 4 Fe(3+) + 2 hydrogen sulfide + 2 5'-deoxyadenosine + 2 L-methionine + 2 reduced [2Fe-2S]-[ferredoxin] [RHEA:16585]
  Cofactors: [4Fe-4S] cluster
  Location: Cytoplasm
  Function: Catalyzes the radical-mediated insertion of two sulfur atoms into the C-6 and C-8 positions of the octanoyl moiety bound to the lipoyl domains of lipoate-dependent enzymes, thereby converting the octanoylated domains into lipoylated derivatives.
  Evidence for the pathway: by sequence model
